AGPAT5 (Homo sapiens): relations recorded in HumanCyc
The pairs below are inferred automatically from reactions and complexes. Any citations are for those, not for the pair itself.

AGPAT5 catalyses a step that follows the step catalysed by AGK; ENPP2 [PMID 14998370].
AGPAT5 catalyses a step that precedes the step catalysed by AACS [PMID 7061490, 9212163, 9461603, 10843999, 12623130, 15367102 and 11 more]; ABHD14B [PMID 31478652]; ACAA1 [PMID 6766863, 11330072]; ACAA2 [PMID 18371312]; ACAT1 [PMID 5725512, 17371050]; ACAT2 [PMID 15733928]; ACLY [PMID 1371749, 2295639, 9212163, 9461603, 15367102, 16495223 and 15 more]; ACSBG1 [PMID 9212163, 9461603, 10954726, 12975357, 15367102, 16371355 and 9 more]; ACSBG2 [PMID 9212163, 9461603, 10954726, 12975357, 15367102, 16371355 and 11 more]; ACSF3 [PMID 21846720]; ACSL1 [PMID 1531127, 9212163, 9461603, 10548543, 15292367, 15367102 and 11 more]; ACSL3 [PMID 1531127, 9212163, 9461603, 10548543, 11889465, 12525535 and 15 more]; ACSL6 [PMID 9212163, 9461603, 10548543, 15367102, 15655248, 16495223 and 10 more]; ACSM1 [PMID 10434065, 11470804]; ACSM3; ACSM4; ACSM5; ACSM6; ACSS1; ACSS2 [PMID 9212163, 9461603, 10843999, 12623130, 15367102, 16495223 and 8 more]; ACSS3; ALDH1B1; ALDH3A1 [PMID 6884990, 12810727]; ALDH3B1 [PMID 6884990, 12810727]; ALDH3B2 [PMID 6884990, 12810727].
AGPAT5 catalyses a step that precedes the step catalysed by ALDH6A1 [PMID 1527093, 10947204]; BCKDHA [PMID 2365818, 3718468, 9621512]; BCKDHB [PMID 2365818, 3718468, 9621512]; CPT1A [PMID 44, 3955080, 7551818, 7977144, 8214594, 8491807 and 29 more]; CPT1B [PMID 44, 3955080, 7551818, 7977144, 8214594, 8491807 and 29 more]; CPT1C [PMID 44, 3955080, 7551818, 7977144, 8214594, 8491807 and 28 more]; CPT2 [PMID 44, 1528846, 3955080, 7551818, 7977144, 8214594 and 29 more]; DBT [PMID 2365818, 3718468, 9621512]; DHTKD1 [PMID 23141293]; DLD [PMID 2365818, 3718468, 9621512]; HADHB [PMID 7639525]; SCP2 [PMID 10706581]; SLC27A2 [PMID 9212163, 9461603, 10198260, 10479480, 10749848, 11591435 and 17 more]; SLC27A4 [PMID 9, 2009, 10518211, 12856180, 15653672, 16357361 and 4 more]; SLC27A5 [PMID 9212163, 9461603, 10479480, 10749848, 11980911, 15367102 and 13 more].